A drug

Properties
* Formula: C23H20F2N2O4. CH4SO3. H2O
* Exact mass: 540.1378
* Mol weight: 540.54

Efficacy
* Antibacterial, Nucleic acid biosynthesis inhibitor

Targets
* DNA gyrase
* topoisomerase IV

Interactions
* Transporter inhibition: SLCO1B1
* Drug interaction

Class
* Antibacterial
* DG01550  Quinolone
* DG01549  Fluoroquinolone

The drug described above: Garenoxacin mesylate (USAN)
KEGG drug D02540
Also called: Garenoxacin mesilate hydrate (JAN)

Classification
* Anatomical Therapeutic Chemical (ATC) classification > J ANTIINFECTIVES FOR SYSTEMIC USE > J01 ANTIBACTERIALS FOR SYSTEMIC USE > J01M QUINOLONE ANTIBACTERIALS > J01MA Fluoroquinolones > J01MA19 Garenoxacin
* Therapeutic category of drugs in Japan > 6  Agents against pathologic organisms and parasites > 62  Chemotherapeutics > 624  Synthetic antibacterials > 6241  Pyridonecarboxylic acids
* Drug groups > Antibacterial > DG01550  Quinolone > DG01549  Fluoroquinolone
* Drug classes > Antibacterial > DG01549  Fluoroquinolone
* Antimicrobials > Antibacterials > Nucleic acid synthesis inhibitor > Fluoroquinolone
* Antimicrobials abbreviations > Antibacterials > Nucleic acid synthesis inhibitor > Fluoroquinolone
* New drug approvals in Japan [br08318.html] > Drugs with new active ingredients
* New drug approvals in the USA, Europe and Japan [br08328.html] > Approval dates by FDA, EMA and PMDA

Comment
* Therapeutic category: 6241
* ATC code: J01MA19
* Product: D02540<JP>

Cross-references
* CAS: 223652-90-2
* PubChem: 17396711
* LigandBox: D02540
